iCstr1197FB23 (BioModels MODEL2304270003): Arginine and proline metabolism
Organism: Corynebacterium striatum
21 reactions and 9 genes.

1. 4-Aminobutyraldehyde:NAD+ oxidoreductase (4ABUTD), EC 1.2.1.3
   4-Aminobutanal + H2O + NADP+ <-> 4-Aminobutanoate + 2 H+ + NADPH  (default)
   Genes: I6J27_03500 or I6J27_04585

2. Aminobutyraldehyde dehydrogenase (ABUTD), EC 1.2.1.-, 1.2.1.19, 1.2.1.3
   4-Aminobutanal + H2O + NAD+ -> 4-Aminobutanoate + 2 H+ + NADH  (default)
   Genes: I6J27_03500 or I6J27_04585

3. Arginase (ARGN_1), EC 3.5.3.1
   L-Arginine + H2O -> L-Ornithine + Urea  (default)

4. Ornithine cyclodeaminase (ORNCD), EC 4.3.1.12
   L-Ornithine <-> Ammonium + L-Proline  (default)
   Genes: I6J27_12810

5. Proline dehydrogenase (PROD2), EC 1.5.-.-, 1.5.99.8
   FAD + L-Proline -> 1-Pyrroline-5-carboxylate + FADH2 + 3 H+  (default)
   Genes: I6J27_04540

6. 1-pyrroline-5-carboxylate dehydrogenase (P5CD), EC 1.2.1.88, 1.5.1.12
   1-Pyrroline-5-carboxylate + 2 H2O + NAD+ -> L-Glutamate + H+ + NADH  (default)
   Genes: I6J27_04540

7. Glutamate 5-kinase (GLU5K), EC 2.7.2.11
   ATP + L-Glutamate -> ADP + L-Glutamate 5-phosphate  (default)
   Genes: I6J27_06300

8. Glutamate-5-semialdehyde dehydrogenase (G5SD), EC 1.2.1.41
   L-Glutamate 5-phosphate + H+ + NADPH -> L-Glutamate 5-semialdehyde + NADP+ + Phosphate  (default)
   Genes: I6J27_06350

9. PUTA3, EC 1.2.1.88, 1.5.1.12
   L-Glutamate 5-semialdehyde + H2O + NAD+ -> L-Glutamate + 2 H+ + NADH  (default)
   Genes: I6J27_04540

10. Pyrroline-5-carboxylate reductase (P5CR), EC 1.5.1.2
   1-Pyrroline-5-carboxylate + 2 H+ + NADPH -> NADP+ + L-Proline  (default)
   Genes: I6J27_00975

11. Pyrroline-5-carboxylate reductase(nadh) (P5CRx), EC 1.5.1.2, 1.5.99.8
   1-Pyrroline-5-carboxylate + 2 H+ + NADH -> NAD+ + L-Proline  (default)
   Genes: I6J27_00975

12. Ornithine Decarboxylase (ORNDC), EC 4.1.1.17
   H+ + L-Ornithine -> CO2 + Putrescine  (default)
   Genes: I6J27_00620

13. Putrescine acetyltransferase (PTRCAT1), EC 2.3.1.57
   Acetyl-CoA + Putrescine -> N Acetylputrescine + CoA + H+  (default)

14. N acetylputrescine oxygen oxireductase  deaminating (APRTO2), EC 1.4.3.4
   N Acetylputrescine + H2O + O2 -> Hydrogen peroxide + N4 Acetylaminobutanal + Ammonium  (default)
   Genes: I6J27_12750

15. N4 AcetylaminobutanalNAD oxidoreductase (NABTNO), EC 1.2.1.3
   H2O + N4 Acetylaminobutanal + NAD+ -> 4 Acetamidobutanoate + 2 H+ + NADH  (default)
   Genes: I6J27_03500 or I6J27_04585

16. 4 acetamidobutyrate deacetylase (AABTN), EC 3.5.1.63
   4 Acetamidobutanoate + H2O -> 4-Aminobutanoate + Acetate  (default)

17. L Arginine pyruvate transaminase (ARUH), EC 2.6.1.84
   L-Arginine + Pyruvate <-> 2-Oxoarginine + L-Alanine  (default)

18. Trans-4-Hydroxy-L-proline:NAD+ 5-oxidoreductase Arginine and proline metabolism EC:1.5.1.2 (HPROx), EC 1.5.1.12
   Trans 4 Hydroxy L proline + NAD+ <-> L 1 Pyrroline 3 hydroxy 5 carboxylate + 2 H+ + NADH  (default)
   Genes: I6J27_04540

19. L-1-pyrroline-3-hydroxy-5-carboxylate dehydrogenase (PHCD), EC 1.2.1.88, 1.5.1.12
   L 1 Pyrroline 3 hydroxy 5 carboxylate + 2 H2O + NAD+ -> L erythro 4 Hydroxyglutamate + H+ + NADH  (default)
   Genes: I6J27_04540

20. 4HGLSD, EC 1.2.1.88
   L 4 Hydroxyglutamate semialdehyde + H2O + NAD+ <-> L erythro 4 Hydroxyglutamate + 2 H+ + NADH  (default)
   Genes: I6J27_04540

21. PHCHGS
   L 1 Pyrroline 3 hydroxy 5 carboxylate + H2O + H+ <-> L 4 Hydroxyglutamate semialdehyde  (default)